MNXR133013: reaction in the MetaNetX namespace

Reaction: Cyclohexanecarboaldoxime (MNXM167497) = Cyclohexanecarbonitrile (MNXM167498) + H2O (WATER)
Not balanced or not checked.
Compounds:
- Cyclohexanecarboaldoxime (MNXM167497; sabiorkM:20834)
- Cyclohexanecarbonitrile (MNXM167498; sabiorkM:20835), C7H11N, charge 0, SMILES N#CC1CCCCC1
- H2O (WATER; mnx:WATER), H2O, charge 0, SMILES [H]O[H]
EC numbers: 4.3.1

The same reaction in each source database:
- SABIO-RK 6869: Cyclohexanecarboaldoxime = H2O + Cyclohexanecarbonitrile
